ethyl bromophos
Mus musculus, Comparative Toxicogenomics Database, MeSH C041062

Interactions in context:
- ethyl bromophos binds to and results in increased activity of NR1I2 protein (PMID 21115097)
